# srd5a3, steroid 5 alpha-reductase 3 (Danio rerio)

Lipid-related gene in the LIPID MAPS Proteome Database (LMP012073). Gene ID 560717. UniProt Q5RIU9.

Synonyms: S5AR 3; fj40g12; srd5a2l; wu:fj40g12; si:ch211-278f21.3
Alternate names: polyprenol reductase; SR type 3; steroid 5-alpha-reductase 3; probable polyprenol reductase; 3-oxo-5-alpha-steroid 4-dehydrogenase 3
EC Number: 1.3.1.94
Catalytic Activity: A 3-oxo-5-alpha-steroid + NADP(+) = a 3-oxo- Delta(4)-steroid + NADPH.
Catalytic Activity: Ditrans,polycis-dolichol + NADP(+) = ditrans,polycis-polyprenol + NADPH.
Function: Plays a key role in early steps of protein N-linked glycosylation by being required for the conversion of polyprenol into dolichol. Dolichols are required for the synthesis of dolichol-linked monosaccharides and the oligosaccharide precursor used for N-glycosylation. Acts as a polyprenol reductase that promotes the reduction of the alpha-isoprene unit of polyprenols into dolichols in a NADP-dependent mechanism. Also able to convert testosterone (T) into 5-alpha-dihydrotestosterone (DHT) (By similarity). {ECO:0000250}.
Pathway: Protein modification; protein glycosylation.
Similarity: Belongs to the steroid 5-alpha reductase family. Polyprenol reductase subfamily. {ECO:0000305}.
Subcellular Location: Endoplasmic reticulum membrane {ECO:0000250}; Multi-pass membrane protein {ECO:0000250}.
KEGG pathways: Steroid hormone biosynthesis
Reactome pathways: Androgen biosynthesis; Synthesis of Dolichyl-phosphate
GO function: 3-oxo-5-alpha-steroid 4-dehydrogenase activity (ISS); cholestenone 5-alpha-reductase activity (IEA); oxidoreductase activity, acting on the CH-CH group of donors, NAD or NADP as acceptor (ISS)
GO process: dolichol-linked oligosaccharide biosynthetic process (ISS); dolichol metabolic process (ISS); polyprenol catabolic process (ISS); protein glycosylation (IEA)
GO component: endoplasmic reticulum (ISS); integral component of membrane (IEA)
Domains: 3-oxo-5-alpha-steroid 4-dehydrogenase, C-terminal